# DTX3L-PARP9-STAT1 complex

Organism: Homo sapiens
Source: CORUM
Cell line: HEK293T cells
Purification: coimmunoprecipitation
Reference: PMID 26479788

Subunits (3):
- DTX3L (deltex E3 ubiquitin ligase 3L): E3 ubiquitin-protein ligase DTX3L
- PARP9 (poly(ADP-ribose) polymerase family member 9): Protein mono-ADP-ribosyltransferase PARP9
- STAT1 (signal transducer and activator of transcription 1): Signal transducer and activator of transcription 1-alpha/beta

Functions: regulation of DNA-templated transcription; protein ubiquitination; defense response to virus
